Organism: Bacillus thuringiensis (strain Al Hakam)

Sub-pathway: L-kynurenine from L-tryptophan
Step 1 of 2: Tryptophan 2,3-dioxygenase, gene kynA (BALH_2476), UniProt A0REX0, EC 1.13.11.11
  L-tryptophan + O2 = N-formyl-L-kynurenine [RHEA:24536]
  Cofactors: heme
  Function: Heme-dependent dioxygenase that catalyzes the oxidative cleavage of the L-tryptophan (L-Trp) pyrrole ring and converts L-tryptophan to N-formyl-L-kynurenine. Catalyzes the oxidative cleavage of the indole moiety.
  Evidence for the pathway: by sequence model
Step 2 of 2: Kynurenine formamidase, gene kynB (BALH_2477), UniProt A0REX1, EC 3.5.1.9
  N-formyl-L-kynurenine + H2O = L-kynurenine + formate + H(+) [RHEA:13009]
  Cofactors: Zn(2+)
  Function: Catalyzes the hydrolysis of N-formyl-L-kynurenine to L-kynurenine, the second step in the kynurenine pathway of tryptophan degradation.
  Evidence for the pathway: by sequence model

Pathway: L-tryptophan degradation via kynurenine pathway (amino-acid degradation) in Bacillus thuringiensis (strain Al Hakam).
